Organism: Homo sapiens
Source: OmniPath curated transcription factor targets

Targets, with the resources that list them (2):
- CGB3 (chorionic gonadotropin subunit beta 3): CollecTRI, ExTRI, TRRUST; PMID 23510993
- SNAI1 (snail family transcriptional repressor 1): CollecTRI, TRRUST; PMID 23510993

Transcription factor: MTA3 (metastasis associated 1 family member 3)
